Data on one enzyme class from the literature (BRENDA)
Substrates and products in Humulus lupulus: S-adenosyl-L-methionine + 2',4-dihydroxychalcone -> S-adenosyl-L-homocysteine + ? (45% of the activity with isoliquiritigenin) [Nagel 2008]; S-adenosyl-L-methionine + butein -> S-adenosyl-L-homocysteine + ? (50% of the activity with isoliquiritigenin) [Nagel 2008]; S-adenosyl-L-methionine + chalconaringenin -> S-adenosyl-L-homocysteine + ? (40% of the activity with isoliquiritigenin) [Nagel 2008]; S-adenosyl-L-methionine + desmethylxanthohumol -> S-adenosyl-L-homocysteine + 4'-O-methyl-desmethylxanthohumol (25% of the activity with isoliquiritigenin) [Nagel 2008]; S-adenosyl-L-methionine + guaiacol -> S-adenosyl-L-homocysteine + ? (42% of the activity with isoliquiritigenin) [Nagel 2008]; S-adenosyl-L-methionine + isoliquiritigenin -> S-adenosyl-L-homocysteine + ? [Nagel 2008]; S-adenosyl-L-methionine + resveratrol -> S-adenosyl-L-homocysteine + ? (87% of the activity with isoliquiritigenin) [Nagel 2008]; S-adenosyl-L-methionine + xanthohumol -> S-adenosyl-L-homocysteine + 4'-O-methylxanthohumol (36% of the activity with isoliquiritigenin) [Nagel 2008]
Metals and ions in Humulus lupulus: bivalent cations (Mg2+, Fe2+, Zn2+, Cu2+, Ca2+, and Co2+) are not required for activity [Nagel 2008]
KM in Humulus lupulus: 0.019 mM for resveratrol (pH 7.5, 30°C) [Nagel 2008]; 0.023 mM for desmethylxanthohumol (pH 7.5, 30°C) [Nagel 2008]; 0.031 mM for xanthohumol (pH 7.5, 30°C) [Nagel 2008]; 0.034 mM for S-adenosyl-L-methionine (pH 7.5, 30°C) [Nagel 2008]; 0.237 mM for chalconaringenin (pH 7.5, 30°C) [Nagel 2008]
Subunits in Humulus lupulus: dimer (2 * 39792, calculated) [Nagel 2008]
Molecular weight in Humulus lupulus: 64000 Da (gel filtration) [Nagel 2008]
pH optimum in Humulus lupulus: 8.5 [Nagel 2008]
Temperature optimum in Humulus lupulus: 39 °C [Nagel 2008]

Enzyme: EC 2.1.1.339: xanthohumol 4-O-methyltransferase.
Synonyms: OMT2, S-adenosyl-L-methionine-dependent O-methyltransferase
Protein in Humulus lupulus: OMT2 (B0ZB56) [Nagel 2008]
Names used in Humulus lupulus: OMT2 [Nagel 2008]; S-adenosyl-L-methionine-dependent O-methyltransferase [Nagel 2008]

References:
[Nagel 2008] Nagel, J.; Culley, L.; Lu, Y.; Liu, E.; Matthews, P.; Stevens, J.; Page, J. EST analysis of hop glandular trichomes identifies an O-methyltransferase that catalyzes the biosynthesis of xanthohumol (2008), Plant Cell, 20, 186-200.